BDH1 (SGD:S000000056)
Organism: Saccharomyces cerevisiae S288C
Type: Gene Ontology causal activity model

Annotated activities:
- BDH1 has (R,R)-butanediol dehydrogenase activity [PMID 10938079]
- BDH1 acts in alcohol metabolic process [PMID 10938079]
- BDH1 acts in butanediol biosynthetic process [PMID 19966022]
- BDH1 has zinc ion binding [PMID 30358795]
Other statements:
- BDH1 (located in cytoplasm) [PMID 14562095]